Interaction between HCV and Nuclear Receptor-mediated Pathways
The Interaction between HCV and Nuclear Receptor-mediated Pathways. Zoe Raglow, et al. Pharmacol Ther. ;132(1):30-38. PMC3152951, F1

PPAR-controlled fatty acid transporters CD36 and FATP import fatty acids into the hepatocyte (). These fatty acids can then be stored as triglycerides or undergo ω- or β-oxidation, principally controlled by PPARα (). Inhibition of the PPARα pathway can lead to steatosis. LXR induces lipogenic transcription factor SREBP-1c, which acts by up regulating lipogenic genes including FAS, ACC, and SCD-1 (). PPARγ also induces these genes (; ). PXR promotes lipogenesis through inhibition of PPARα and activation of PPARγ (). FXR inhibits lipogenesis through SHP induction, which blocks LXR. SHP also inhibits CYP7A1, the rate-limiting enzyme for the formation of bile acids (). ACC, acyl-coA carboxylase; AOX, acyl-coA oxidase ;CPT-1, carnitine palmitoyl transferase 1; CYP4A1, cytochrome P450 4A1; CYP7A1, cholesterol 7α-hydroxylase; FAS, fatty acid synthase; FATP, fatty acid transport protein; FXR, farnesoid X receptor; LXR, liver X receptor; PPAR, peroxisome proliferator activated receptor; PXR, pregnane X receptor; SCD-1, stearyl-coA dehydrogenase; SHP, small heterodimer partner; SREBP-1c, steroid regulatory element-binding protein.

Candidate Homo sapiens genes, from OCR of the figure and alias matching: CD36, CYP7A1, PPARA, FAS
Candidate Mus musculus genes, from OCR of the figure and alias matching: Cd36, Cyp7a1, Ppara, Fas, Acc
